Reaction: H2O + Sulfatide <-> Sulfate + Galactosylceramide (SABIO-RK)
Pathways: Metabolic pathways; Sphingolipid metabolism
KEGG Reaction: R04856